Pathway figure: Long Noncoding RNAs in the Regulation of Cellular Immune Response and Inflammatory Diseases
Paper: Role of Long Noncoding RNAs in the Regulation of Cellular Immune Response and Inflammatory Diseases. Fen Feng, et al. Cells. 2022 Nov;11(22):3642. PMC9688074, F4

Caption: Mechanism of lncRNAs in acute renal injury. LncRNA CCAT1 inhibits the activation of NF-κB via regulating the miR-155/SIRT1 axis. Paclitaxel binds to MD-2 to block MD-2/TLR4 association, resulting in the suppression of NF-κB activation. In addition, paclitaxel can protect against AKI via the regulation of lncRNA MALAT1/miR-370-3p/HMGB1 axis. Knockdown of lncRNA MALAT1 inhibits the activation of NF-κB by targeting miR-146a. Curcumin attenuates the activation of the JNK/NF-κB signaling pathway by inhibiting lncRNA PVT1, thereby alleviating the inflammatory response in AKI.
